2-C-methyl-D-erythritol 2,4-cyclodiphosphate synthase (gene ISPF, UniProt Q4JXJ6, HMDBP12261); also called MECDP-synthase, MECPP-synthase, MECPS

Organism: Corynebacterium jeikeium K411
EC: 4.6.1.12
Specific function: Involved in the biosynthesis of isopentenyl diphosphate (IPP) and dimethylallyl diphosphate (DMAPP), two major building blocks of isoprenoid compounds. Catalyzes the conversion of 4-diphosphocytidyl-2-C-methyl-D-erythritol 2-phosphate (CDP-ME2P) to 2-C-methyl-D-erythritol 2,4-cyclodiphosphate (ME-CPP) with a corresponding release of cytidine 5-monophosphate (CMP).
Domains: YgbB (PF02542)

Associated metabolites:
2-C-Methyl-D-erythritol

Pathways:
Biosynthesis of secondary metabolites (map01110); isopentenyl diphosphate biosynthesis via DXP pathway; Terpenoid backbone biosynthesis (map00900)

Gene Ontology:
Biological process: terpenoid biosynthetic process; isopentenyl diphosphate biosynthetic process, methylerythritol 4-phosphate pathway
Molecular function: metal ion binding; 2-C-methyl-D-erythritol 2,4-cyclodiphosphate synthase activity

References:
PMID 15968079